Events in order:
1. Molecular initiating event: Estrogen receptor alpha inactivation [molecular level]
2. Key event: Increased adipocyte size [cellular level]
3. Key event: Increased adipocyte numbers [cellular level]
4. Key event: increased lipid accumulation [cellular level]
5. Key event: Increased fat mass [organ level]
6. Key event: Increased, recruitment of inflammatory cells [tissue level]
7. Key event: Increased pro-inflammatory cytokine expression [cellular level]
8. Key event: Increase in inflammation [tissue level]
9. Key event: Increase, Insulin resistance [organ level]
10. Adverse outcome: Metabolically unhealthy Obesity [individual level]

Causal links:
- Estrogen receptor alpha inactivation leads to Increased adipocyte numbers (adjacent, evidence high)
- Estrogen receptor alpha inactivation leads to increased lipid accumulation (adjacent, evidence high)
- Estrogen receptor alpha inactivation leads to Increased adipocyte size (adjacent, evidence high)
- Increased adipocyte numbers leads to Increased fat mass (adjacent, evidence high)
- Increased adipocyte size leads to Increased fat mass (adjacent, evidence high)
- increased lipid accumulation leads to Increased fat mass (adjacent, evidence high)
- Increased fat mass leads to Increased pro-inflammatory cytokine expression (adjacent, evidence high)
- Increased fat mass leads to Increased, recruitment of inflammatory cells (adjacent, evidence high)
- Increased, recruitment of inflammatory cells leads to Increase in inflammation (adjacent, evidence high)
- Increased pro-inflammatory cytokine expression leads to Increase in inflammation (adjacent, evidence high)
- Increase in inflammation leads to Increase, Insulin resistance (adjacent, evidence high)
- Increase, Insulin resistance leads to Metabolically unhealthy Obesity (adjacent, evidence high)

Taxa (evidence): Mus musculus (high), Homo sapiens (high)
Sex: Female (high), Male (high)

Name: ERa inactivation alters AT expansion and functions and leads to insulin resistance and metabolically unhealthy obesity
Adverse outcome pathway 493, AOP-Wiki. Short name: ERa inactivation leads to increased fat mass and insulin resistance.

Abstract:
Estrogens are not only important in the development and the functions of reproductive system, but they also play a crucial role in adipose tissue distribution and insulin sensitivity and these effects mainly seem to be mediated by one of their receptors, ERa (estrogen receptor alpha). Indeed, ERa KO, but not ERb KO mice show an increased fat mass and insulin resistance phenotype in both sexes [1–3]. ERa deletion also leads to adipose tissue inflammation with an increased expression of pro-inflammatory cytokines and impaired insulin signaling in adipose tissue leading to insulin resistance [3]. An increased adiposity, an increased inflammation and an increased risk of obesity-related metabolic disorders such as insulin resistance, type 2 diabetes and cardiovascular disease can also be encountered in ovariectomized female mice or in postmenopausal women and weight gain or metabolic disorders are improved by E2 treatment or hormone therapy [4–7]. Furthermore, higher insulin resistance and/or adiposity were observed in men [8] and in postmenopausal women treated with aromatase inhibitors [9]. Aromatase-deficient mice, a model of estrogen insufficiency, also display an increased adiposity that is reversed by estrogen replacement [10].
An increased fat mass, inflammation and insulin resistance are hallmarks of the metabolic syndrome but there is no AOP considering the “increased adipocyte numbers” or “size” or “increased lipid accumulation” that lead to the “increased fat mass”. Furthermore, if the “recruitment of inflammatory cells” is an existing KE (1497) in AOP wiki, “increased pro-inflammatory cytokine expression”, that is commonly measured in experimental laboratories is missing. These events are well-known factor linking obesity and insulin resistance (KE 2119) leading to metabolically unhealthy obesity [11,12].
Thus, we propose an AOP linking ESR1 inactivation to the hallmarks of the metabolic syndrome because impairment of estrogen synthesis and of ERa signaling that can lead to the events must be considered to decipher mechanisms of action leading to the metabolic syndrome.

Known modulating factors:
Modulating Factor (MF) | Influence or Outcome | KER(s) involved
| |

References:
[1] P.A. Heine, J.A. Taylor, G.A. Iwamoto, D.B. Lubahn, P.S. Cooke, Increased adipose tissue in male and female estrogen receptor-alpha knockout mice, Proc Natl Acad Sci U S A. 97 (2000) 12729–12734. https://doi.org/10.1073/pnas.97.23.12729.
[2] C. Ohlsson, N. Hellberg, P. Parini, O. Vidal, M. Bohlooly-Y, M. Rudling, M.K. Lindberg, M. Warner, B. Angelin, J.A. Gustafsson, Obesity and disturbed lipoprotein profile in estrogen receptor-alpha-deficient male mice, Biochem Biophys Res Commun. 278 (2000) 640–645. https://doi.org/10.1006/bbrc.2000.3827.
[3] V. Ribas, M.T.A. Nguyen, D.C. Henstridge, A.-K. Nguyen, S.W. Beaven, M.J. Watt, A.L. Hevener, Impaired oxidative metabolism and inflammation are associated with insulin resistance in ERalpha-deficient mice, Am J Physiol Endocrinol Metab. 298 (2010) E304-319. https://doi.org/10.1152/ajpendo.00504.2009.
[4] N. Geary, L. Asarian, K.S. Korach, D.W. Pfaff, S. Ogawa, Deficits in E2-dependent control of feeding, weight gain, and cholecystokinin satiation in ER-alpha null mice, Endocrinology. 142 (2001) 4751–4757. https://doi.org/10.1210/endo.142.11.8504.
[5] L.B. Jensen, P. Vestergaard, A.P. Hermann, J. Gram, P. Eiken, B. Abrahamsen, C. Brot, N. Kolthoff, O.H. Sørensen, H. Beck-Nielsen, S.P. Nielsen, P. Charles, L. Mosekilde, Hormone replacement therapy dissociates fat mass and bone mass, and tends to reduce weight gain in early postmenopausal women: a randomized controlled 5-year clinical trial of the Danish Osteoporosis Prevention Study, J Bone Miner Res. 18 (2003) 333–342. https://doi.org/10.1359/jbmr.2003.18.2.333.
[6] K.L. Margolis, D.E. Bonds, R.J. Rodabough, L. Tinker, L.S. Phillips, C. Allen, T. Bassford, G. Burke, J. Torrens, B.V. Howard, Women’s Health Initiative Investigators, Effect of oestrogen plus progestin on the incidence of diabetes in postmenopausal women: results from the Women’s Health Initiative Hormone Trial, Diabetologia. 47 (2004) 1175–1187. https://doi.org/10.1007/s00125-004-1448-x.
[7] N.H. Rogers, J.W. Perfield, K.J. Strissel, M.S. Obin, A.S. Greenberg, Reduced energy expenditure and increased inflammation are early events in the development of ovariectomy-induced obesity, Endocrinology. 150 (2009) 2161–2168. https://doi.org/10.1210/en.2008-1405.
[8] F.W. Gibb, N.Z.M. Homer, A.M.M. Faqehi, R. Upreti, D.E. Livingstone, K.J. McInnes, R. Andrew, B.R. Walker, Aromatase Inhibition Reduces Insulin Sensitivity in Healthy Men, J Clin Endocrinol Metab. 101 (2016) 2040–2046. https://doi.org/10.1210/jc.2015-4146.
[9] F.W. Gibb, J.M. Dixon, C. Clarke, N.Z. Homer, A.M.M. Faqehi, R. Andrew, B.R. Walker, Higher Insulin Resistance and Adiposity in Postmenopausal Women With Breast Cancer Treated With Aromatase Inhibitors, J Clin Endocrinol Metab. 104 (2019) 3670–3678. https://doi.org/10.1210/jc.2018-02339.
[10] M.E. Jones, A.W. Thorburn, K.L. Britt, K.N. Hewitt, N.G. Wreford, J. Proietto, O.K. Oz, B.J. Leury, K.M. Robertson, S. Yao, E.R. Simpson, Aromatase-deficient (ArKO) mice have a phenotype of increased adiposity, Proc Natl Acad Sci U S A. 97 (2000) 12735–12740. https://doi.org/10.1073/pnas.97.23.12735.
[11] M. Longo, F. Zatterale, J. Naderi, L. Parrillo, P. Formisano, G.A. Raciti, F. Beguinot, C. Miele, Adipose Tissue Dysfunction as Determinant of Obesity-Associated Metabolic Complications, Int J Mol Sci. 20 (2019) 2358. https://doi.org/10.3390/ijms20092358.
[12] A.R. Saltiel, J.M. Olefsky, Inflammatory mechanisms linking obesity and metabolic disease, J Clin Invest. 127 (2017) 1–4. https://doi.org/10.1172/JCI92035.